Transcriptional regulatory protein DpiA (dpiA, b0620, UniProt P0AEF4)

Organism: Escherichia coli K-12 MG1655
General function: transcription, DNA-templated
Specific function: Member of the two-component regulatory system DpiA/DpiB, which is essential for expression of citrate-specific fermentation genes and genes involved in plasmid inheritance. Could be involved in response to both the presence of citrate and external redox conditions. Regulates the transcription of citCDEFXGT, dpiAB, mdh and exuT. Binds specifically to the dpiB-citC intergenic region.

Gene Ontology:
Function: cytoplasm; DNA binding; nucleic acid binding transcription factor activity; phosphorelay response regulator activity; phosphorelay signal transduction system; regulation of transcription, DNA-templated; response to external stimulus; transcription, DNA-templated